cystathionine gamma-lyase
EC 4.4.1.1
Class: Lyases > Carbon-sulfur lyases > Carbon-sulfur lyases (only sub-subclass identified to date)
Systematic name: L-cystathionine cysteine-lyase (deaminating; 2-oxobutanoate-forming)
Also called: homoserine deaminase; homoserine dehydratase; cystine desulfhydrase; cysteine desulfhydrase; gamma-cystathionase; cystathionase; homoserine deaminase-cystathionase; gamma-CTL; cystalysin; cysteine lyase; L-cystathionine cysteine-lyase (deaminating); CGL

[Reaction]
* L-cystathionine + H2O = L-cysteine + 2-oxobutanoate + NH3 (overall reaction)
* (1a) L-cystathionine = L-cysteine + 2-aminobut-2-enoate
* (1b) 2-aminobut-2-enoate = 2-iminobutanoate (spontaneous)
* (1c) 2-iminobutanoate + H2O = 2-oxobutanoate + NH3 (spontaneous)

[Reactions in KEGG]
* L-Cysteine + H2O <=> Hydrogen sulfide + Pyruvate + Ammonia (R00782)
* L-Cystine + H2O <=> Pyruvate + Ammonia + Thiocysteine (R02408)
* L-Selenomethionine + H2O <=> Methaneselenol + Ammonia + 2-Oxobutanoate (R04770)
* L-Selenocystathionine + H2O <=> L-Selenocysteine + Ammonia + 2-Oxobutanoate (R04930)
* Se-Methyl-L-selenocysteine + H2O <=> Pyruvate + Ammonia + Methaneselenol (R09366)
* L-Cystathionine + H2O <=> L-Cysteine + Ammonia + 2-Oxobutanoate (R01001)
* L-Cystathionine <=> L-Cysteine + 2-Aminobut-2-enoate (R08632)

[Substrates]
* L-cystathionine; H2O; 2-aminobut-2-enoate; 2-iminobutanoate

[Products]
* L-cysteine; 2-oxobutanoate; NH3; 2-aminobut-2-enoate; 2-iminobutanoate

[Pathways]
* Glycine, serine and threonine metabolism (map00260)
* Cysteine and methionine metabolism (map00270)
* Selenocompound metabolism (map00450)
* One carbon pool by folate (map00670)
* Metabolic pathways (map01100)
* Biosynthesis of secondary metabolites (map01110)

[Comment]
* A multifunctional pyridoxal-phosphate protein. The enzyme cleaves a carbon-sulfur bond, releasing L-cysteine and an unstable enamine product that tautomerizes to an imine form, which undergoes a hydrolytic deamination to form 2-oxobutanoate and ammonia. The latter reaction, which can occur spontaneously, can also be catalysed by EC 3.5.99.10, 2-iminobutanoate/2-iminopropanoate deaminase. Also catalyses the conversion of L-homoserine to 2-oxobutanoate and ammonia, of L-cystine to thiocysteine, pyruvate and ammonia, and of L-cysteine to pyruvate, hydrogen sulfide and ammonia.

[Orthologs]
* cystathionine gamma-lyase (CTH, K01758): human CTH; budding yeast CYS3
* cystathionine gamma-lyase / homocysteine desulfhydrase (mccB, K17217)

[History]
* EC 4.4.1.1 created 1961 (EC 4.2.1.15 created 1961, incorporated 1972)

[References]
* Braunstein AE and Azarkh RM. [Participation of vitamin B6 in enzymic formation of hydrogen sulfide from L-cysteine.]. Dokl Akad Nauk SSSR 71:93-96 (1950)
* BRAUNSHTEIN AE and AZARKH RM. [Role of pyridoxal phosphate in anaerobic deamination of homoserine and serine]. Dokl Akad Nauk SSSR 85:385-8 (1952) PMID:12998462
* FLAVIN M and SEGAL A. PURIFICATION AND PROPERTIES OF THE CYSTATHIONINE GAMMA-CLEAVAGE ENZYME OF NEUROSPORA. J Biol Chem 239:2220-7 (1964) PMID:14209951
* MATSUO Y and GREENBERG DM. A crystalline enzyme that cleaves homoserine and cystathionine. III. Coenzyme resolution, activators, and inhibitors. J Biol Chem 234:507-15 (1959) PMID:13641250
* MATSUO Y and GREENBERG DM. A crystalline enzyme that cleaves homoserine and cystathionine. IV. Mechanism of action, reversibility, and substrate specificity. J Biol Chem 234:516-9 (1959) PMID:13641251
